Organism: Mus musculus
Source: CORUM 5.0

Subunits:
- Cry1
- Cry2
- Ddx5
- Dhx9
- Per1
- Per2

Complex: Period complex, CT20